glutathione-peroxide redox reactions

6 reactions in ModelSEED biochemistry, ordered through shared intermediates.

1. glutathione:NADP+ oxidoreductase (rxn00086): NADP + 2 GSH <=> NADPH + H+ + Oxidized glutathione. EC 1.6.4.2, 1.8.1.7; dG'0 2.8 +/- 1.5 kcal/mol (openTECR)
2. glutathione:hydrogen-peroxide oxidoreductase (rxn00205): H2O2 + 2 GSH => 2 H2O + Oxidized glutathione. EC 1.11.1.9
3. phospholipid hydroperoxide glutathione peroxidase (rxn17047): 2 GSH + H+ + A-LIPID-HYDROPEROXIDE <=> 2 H2O + Oxidized glutathione + Lipids. EC 1.11.1.12
4. unnamed reaction (rxn41643): 2 GSH + A-LIPID-HYDROPEROXIDE <=> H2O + Alcohol. EC 1.11.1.12
5. unnamed reaction (rxn41730): NADPH + H+ => NADP + 2 GSH. EC 1.8.1.7
6. unnamed reaction (rxn48170): 2 H2O => H2O2 + 2 GSH. EC 1.11.1.9

Classes: Reductant Biosynthesis; Cofactor, Prosthetic Group, Electron Carrier, and Vitamin Biosynthesis